rgs4 (ZFIN:ZDB-GENE-030131-9839)
Organism: Danio rerio
Type: Gene Ontology causal activity model

Annotated activities:
- rgs4 acts causally upstream of or within axonogenesis [mutant phenotype: PMID 23052218]
- rgs4 acts causally upstream of or within endocrine pancreas development [mutant phenotype: PMID 21911471]
- rgs4 acts causally upstream of or within locomotory behavior [mutant phenotype: PMID 23052218]